Reaction: orotate (MNXM235) + plastoquinol-9 (MNXM6387) = (S)-dihydroorotate (MNXM252) + plastoquinone-9 (MNXM732531)
Mass and charge balanced.
Compounds:
- orotate (MNXM235; chebi:30839), C5H3N2O4, charge -1, SMILES O=C1C=C(C(=O)[O-])NC(=O)N1
- plastoquinol-9 (MNXM6387; chebi:28026), C53H82O2, charge 0, SMILES CC(C)=CCC/C(C)=C/CC/C(C)=C/CC/C(C)=C/CC/C(C)=C/CC/C(C)=C/CC/C(C)=C/CC/C(C)=C/CC/C(C)=C/CC1=C(O)C(C)=C(C)C(O)=C1
- (S)-dihydroorotate (MNXM252; chebi:30864), C5H5N2O4, charge -1, SMILES O=C1C[C@@H](C(=O)[O-])NC(=O)N1
- plastoquinone-9 (MNXM732531; chebi:28377), C53H80O2, charge 0, SMILES CC(C)=CCC/C(C)=C/CC/C(C)=C/CC/C(C)=C/CC/C(C)=C/CC/C(C)=C/CC/C(C)=C/CC/C(C)=C/CC/C(C)=C/CC1=CC(=O)C(C)=C(C)C1=O

The same reaction in each source database:
- MetaCyc: a plastoquinone + (S)-dihydroorotate => a plastoquinol + orotate

Names: dihydroorotate dehydrogenase (quinone)
EC numbers: 1.3.5.2 (dihydroorotate dehydrogenase (quinone))
Source identifiers: MetaCyc RXN-24069
MetaNetX MNXR200521
